brinzolamide
Homo sapiens, Comparative Toxicogenomics Database, MeSH C111827

Brinzolamide affects the expression of mRNA:
- ARHGAP45, HLA-A, HLA-B (PMID 25811541)

Interactions in context:
- brinzolamide binds to and results in decreased activity of CA2 protein (PMID 17826101)
- brinzolamide binds to and results in decreased activity of CA3 protein (PMID 17826101)
